Cd9: innate immunity interactions
Curated in InnateDB. Organism: Mus musculus.

- Tal1 interacts with Cd9 (physical association; Cd9 dna). chromatin immunoprecipitation assay, hematopoietic progenitor cell, hematopoietic cell line, PMID 19346495